SFI on macroscopic and microscopic blood flow
Shenfu injection in sepsis-induced acute gastrointestinal injury: a narrative review of mechanisms and current evidence. Xiufeng Pang, et al. Front Pharmacol. 2026 May 01;17(NA). PMC13176289, F2

Effects of SFI on macroscopic and microscopic blood flow. SFI repairs the damaged intestinal epithelial barrier by improving systemic hemodynamic status through elevating mean arterial pressure (MAP), increasing cardiac output, and promoting lactate clearance. It optimizes intestinal microcirculatory perfusion efficiency, upregulates TJ protein ZO-1 expression, enhances mitochondrial ATP production, and strengthens Bcl-2-mediated anti-apoptotic effects to maintain intestinal epithelial integrity. Simultaneously improving gut microbiota balance and strengthening the sIgA immune barrier function. This blocks the gut-organ axis injury pathway, thereby achieving therapeutic goals of reducing mortality and suppressing systemic inflammation
